WBP4 (WW domain binding protein 4 (formin binding protein 21))
Signalling relations curated in SPIKE. Organism: Homo sapiens.

- Interacts with: SCAF4 [PMID 16055720]; PRPF4 [PMID 16055720]; PSPC1 [PMID 16055720]; SF3A1 [PMID 16055720]; SNRPA [PMID 16055720]; CPSF7 [PMID 16055720]; HNRNPK [PMID 16055720]; BUB3 [PMID 16055720]; PABPC1 [PMID 16055720]; DHX15 [PMID 16055720]; EWSR1 [PMID 16055720]; XRCC6 [PMID 16055720]; KHDRBS1 [PMID 10748127]; WAS [PMID 16055720]; SF3B4 [PMID 16055720]; HNRNPU [PMID 16055720]; CHTF8 [PMID 16055720]; EFTUD2 [PMID 16055720]; SART1 [PMID 16055720]; CAPRIN1 [PMID 16055720]; SF1 [PMID 16055720]; CHERP [PMID 16055720]; DIAPH1 [PMID 16055720]; ZNF207 [PMID 16055720]; WIPF1 [PMID 16055720]
- Interacts with: DDX23 [PMID 16055720]; SFPQ [PMID 16055720]; FUS [PMID 16055720]; TCERG1 [PMID 16055720]; SF3A3 [PMID 16055720]; SF3B1 [PMID 16055720]; PRPF3 [PMID 16055720]; SF3B3 [PMID 16055720]; SF3A2 [PMID 16055720]; HLTF [PMID 16055720]; HTATSF1 [PMID 16055720]; WBP11 [PMID 16055720]; SNRNP70 [PMID 16055720]; CPSF6 [PMID 16055720]; DDX3X [PMID 16055720]